L-2-amino-adipate to lysine module

Functional roles, each with the reactions it catalyses.

Lysine biosynthesis protein LysX
  rxn04656: L-2-Aminoadipate => N2-Acetyl-L-aminoadipate
Acetylaminoadipate kinase (EC 2.7.2.-)
  rxn04657: ATP + N2-Acetyl-L-aminoadipate <=> ADP + N2-Acetyl-L-aminoadipyl-delta-phosphate
N-acetyl-gamma-aminoadipyl-phosphate reductase (EC 1.2.1.-)
  rxn04658: NADPH + H+ + N2-Acetyl-L-aminoadipyl-delta-phosphate <=> NADP + Phosphate + N2-Acetyl-L-aminoadipate semialdehyde
N-acetyl-lysine aminotransferase (EC 2.6.1.-)
  rxn04659: L-Glutamate + N2-Acetyl-L-aminoadipate semialdehyde <=> 2-Oxoglutarate + N2-Acetyl-L-lysine
N-acetyl-lysine deacetylase (EC 3.5.1.-)
  rxn04660: H2O + N2-Acetyl-L-lysine <=> Acetate + L-Lysine

Class: Experimental Subsystems